Pathway figure: Pathway affected by RG7112 was known while the mode of action was unknown for o-Vanillin
Paper: Senotherapeutic drugs for human intervertebral disc degeneration and low back pain. Hosni Cherif, et al. eLife. 2020;9:e54693. PMC7442487, Author response image 1

Caption: The pathway affected by RG7112 was known while the mode of action was unknown for o-Vanillin. The two major pathways mediating cell-cycle arrest during disc degeneration are p53-p21-Rb and p16-Rb (17). Although both drugs activate cyclin-dependent-kinases (CDKs: cdk4 and cdk6) directing senescent cells to apoptosis and nonsenescent cells to proliferation, they act on two different upstream pathways. RG-7112 act on the MDM2-p53 interaction to reduce p21 accumulation leading to the suppression of its inhibitory effect of CDKs. This was confirmed in the pathway analysis. The data presented here is showing that o-Vanillin act by reducing p16 and suppressing the inhibitory effect on CDKs. Our findings suggest that the compounds result in a similar end result that can be explained by the activation of the same downstream effectors: CDKs-E2F-RB (please see ). At this level of the study, our first and most important goal was to determine that the drugs could reach the target cells and remove senescent cells and associated inflammatory factors in native intact human IVD tissue.
